dipalmitoyl-L-1-phosphatidyl-inositol (cpd26612) in ModelSEED biochemistry

formula C41H78O13P, charge -1, mass 810.0; SMILES CCCCCCCCCCCCCCCC(=O)OC[C@@H](COP(=O)([O-])O[C@@H]1[C@H](O)[C@H](O)[C@@H](O)[C@H](O)[C@H]1O)OC(=O)CCCCCCCCCCCCCCC; InChIKey IBUKXRINTKQBRQ-UTWKUMGCSA-M

MetaCyc CPD66-45

Formed in:
- H2O [inside] + ATP [inside] + dipalmitoyl-L-1-phosphatidyl-inositol [inside] => ADP [inside] + Phosphate [inside] + H+ [inside] + dipalmitoyl-L-1-phosphatidyl-inositol [outside] (rxn18350, EC 3.6.3.1)
- L-Inositol + CDP-1,2-dipalmitoylglycerol <=> CMP + H+ + dipalmitoyl-L-1-phosphatidyl-inositol (rxn35671, EC 2.7.8.11)